MNXR206583: reaction in the MetaNetX namespace

Reaction: 13-hydroperoxy-H4-neuroprostane = 13-hydroxy-D4-neuroprostane + H2O
Not balanced or not checked.
Compounds:
- 13-hydroperoxy-H4-neuroprostane (MNXM1560449; vmhM:CE6449), C22H31O6, charge -1, SMILES CC[C@H]1C2CC(OO2)[C@H]1C=C[C@H](C/C=C/C/C=C\C/C=C/CCC(=O)[O-])OO
- 13-hydroxy-D4-neuroprostane (MNXM1560456; vmhM:CE6463), C22H31O5, charge -1, SMILES CC[C@H]1C(=O)CC(O)[C@H]1/C=C/[C@@H](O)C/C=C\C/C=C/C/C=C\CCC(=O)[O-]
- H2O (WATER; mnx:WATER), H2O, charge 0, SMILES [H]O[H]

The same reaction in each source database:
- VMH RE2875C: 2 h + 13-hydroperoxy-H4-neuroprostane => Water + 13-hydroxy-D4-neuroprostane
